EC 6.3.1.6: glutamate-ethylamine ligase (BRENDA)
Reaction: ATP + L-glutamate + ethylamine = ADP + phosphate + N5-Ethyl-L-glutamine
Class: Ligases > Forming carbon-nitrogen bonds > Acid—ammonia (or amine) ligases (amide synthases)
Synonyms: N5-Ethyl-L-glutamine synthetase, Synthetase, N5-ethylglutamine, Theanine synthetase

Sasaoka, K.; Kito, M.; Onishi, Y. Some properties of the theanine synthesizing enzyme in tea seedlings (1965), Agric. Biol. Chem., 29, 984-988.
Organisms: Camellia sinensis
Protein: tea
Substrates and products: ATP + L-glutamate + ethylamine -> ADP + phosphate + N5-ethyl-L-glutamine (product: i.e. theanine)
Metals and ions: Mg2+ (required); Mn2+ (less effective than Mg2+ in activation)
Inhibitors (-): beta-Alanine (weak); beta-phenylethylamine; Diaminobutane (weak); Diaminoethane (weak); ethanolamine (weak); Isobutylamine; Isopropylamine; L-alpha-alanine (weak); n-butylamine; n-Propylamine; NH4+ (0.5 mM, complete inhibition)
KM: 0.31 mM for ethylamine; 0.67 mM for ATP; 4.6 mM for L-Glu
Source tissue: seedling
pH optimum: 7.5
pH range: 6.5-8.5 (6.5: about 25% of maximal activity, 8.5: about 45% of maximal activity)

Sasaoka, K.; Kito, M. Synthesis of theanine by the homogenate of tea seedlings (1964), Agric. Biol. Chem., 28, 313-317.
Organisms: Camellia sinensis
Protein: tea
Substrates and products: ATP + L-glutamate + ethylamine -> ADP + phosphate + N5-ethyl-L-glutamine (product: i.e. theanine)
Source tissue: seedling

Deng, W.W.; Ogita, S.; Ashihara, H. Ethylamine content and theanine biosynthesis in different organs of Camellia sinensis seedlings (2009), Z. Naturforsch. C, 64, 387-390.
Organisms: Camellia sinensis
Source tissue: leaf; root (main and lateral root, highest enzymic activity among all organs tested); seedling (substrates ethylamine and glutamic acid are distributed almost uniformly in all parts of the seedling); stem

Deng, W.; Fei, Y.; Wang, S.; Wan, X.; Zhang, Z.; Hu, X. Effect of shade treatment on theanine biosynthesis in Camellia sinensis seedlings (2013), Plant Growth Regul., 71, 295-299.
Organisms: Camellia sinensis
Natural substrates and products: ATP + L-glutamate + ethylamine -> ADP + phosphate + N5-ethyl-L-glutamine
Cofactors: ATP
Function: metabolism (theanine synthetase is a key enzyme involved in theanine biosynthesis, theanine biosynthesis is derived from nitrogen metabolism in Camellia sinensis)
Source tissue: root; seedling; shoot
Variants: long-term shade treatment induces the enzyme expression, whhich may be due to increased nitrogen assimilation and reduced theanine catabolism under shade conditions. The expression remains at a high level, overview

Deng, W.W.; Wang, S.; Chen, Q.; Zhang, Z.Z.; Hu, X.Y. Effect of salt treatment on theanine biosynthesis in Camellia sinensis seedlings (2012), Plant Physiol. Biochem., 56, 35-40.
Organisms: Camellia sinensis
Protein: Anhui Agricultural University, Hefei city, Anhui Province, China
Natural substrates and products: ATP + L-glutamate + ethylamine -> ADP + phosphate + N5-ethyl-L-glutamine
Cofactors: ATP
Metals and ions: NaCl (theanine biosynthesis, derived from nitrogen metabolism in Camellia sinensis plants, can be influenced by salt treatment)
Function: metabolism (the enzyme is involved in theanine biosynthesis in tea plants. Theanine is the most abundant amino acid in tea seedlings)
Expression: up-regulated (NaCl induces the enzyme expression in planta, levels of theanine and the total free amino acids are gradually increased in shoots, and reach the maximum on the 8th day after treatment)
Source tissue: root; seedling; shoot
Names used: Theanine synthetase

Cheng, S.; Fu, X.; Wang, X.; Liao, Y.; Zeng, L.; Dong, F.; Yang, Z. Studies on the biochemical formation pathway of the amino acid L-theanine in tea (Camellia sinensis) and other plants (2017), J. Agric. Food Chem., 65, 7210-7216 .
Organisms: Camellia sinensis
Natural substrates and products: ATP + L-glutamate + ethylamine -> ADP + phosphate + N5-ethyl-L-glutamine
Cofactors: ATP
Metals and ions: Mg2+ (required)
Function: physiological function (the flavor of tea is conferred by certain metabolites, especially L-theanine, in Camellia sinensis. More L-theanine accumulates in Camellia sinensis than in other plants. L-Glutamic acid, a precursor of L-theanine, is present in most plants, while ethylamine, another precursor of L-theanine, specifically accumulates in Camellia species, especially Camellia sinensis. Most plants contain the enzyme/gene, glutamate-ethylamine ligase, catalyzing the conversion of ethylamine and L-glutamic acid to L-theanine. After supplementation with [2H5]ethylamine, all the plants tested (Camellia nitidissima, Camellia japonica, Zea mays, Arabidopsis thaliana, and Solanum lycopersicum) produce [2H5]l-theanine, which suggests that ethylamine availability is the reason for the difference in L-theanine accumulation between Camellia sinensis and other plants)
Source tissue: leaf

Yao, J.; Li, J.; Xiong, D.; Qiu, Y.; Shi, G.; Jin, J.M.; Tao, Y.; Tang, S.Y. Development of a highly efficient and specific L-theanine synthase (2020), Appl. Microbiol. Biotechnol., 104, 3417-3431.
Organisms: Escherichia coli, Escherichia coli MG1655
Substrates and products: ATP + L-glutamate + ethylamine -> ADP + phosphate + N5-ethyl-L-glutamine (gamma-glutamylcysteine synthetase, EC 6.3.2.2, is successfully switched to a specific L-theanine synthase by directed evolution) [Escherichia coli, Escherichia coli MG1655]; ATP + L-glutamate + L-cysteine -> ADP + phosphate + gamma-L-glutamyl-L-cysteine (reaction of EC 6.3.2.2) [Escherichia coli, Escherichia coli MG1655]
Metals and ions: Mg2+ (100 mM Mg2+ is sufficient for the reaction) [Escherichia coli]
KM: 1.08 mM for L-cysteine (pH 8.5, 37°C, wild-type enzyme) [Escherichia coli]; 1.91 mM for ethylamine (pH 8.5, 37°C, mutant enzyme Y131F/R132L/Q144H/T221A/S245P/Q404R) [Escherichia coli]; 7.8 mM for L-cysteine (pH 8.5, 37°C, mutant enzyme Y131F/R132L) [Escherichia coli]; 9.09 mM for ethylamine (pH 8.5, 37°C, mutant enzyme Y131F/R132L) [Escherichia coli]; 12.16 mM for ethylamine (pH 8.5, 37°C, wild-type enzyme) [Escherichia coli]; 13.06 mM for L-cysteine (pH 8.5, 37°C, mutant enzyme Y131F/R132L/Q144H/T221A/S245P/Q404R) [Escherichia coli]
kcat: 323.53 s-1 for L-cysteine (pH 8.5, 37°C, mutant enzyme Y131F/R132L/Q144H/T221A/S245P/Q404R) [Escherichia coli]; 575.64 s-1 for L-cysteine (pH 8.5, 37°C, mutant enzyme Y131F/R132L) [Escherichia coli]; 1037.48 s-1 for ethylamine (pH 8.5, 37°C, wild-type enzyme) [Escherichia coli]; 1553.21 s-1 for ethylamine (pH 8.5, 37°C, mutant enzyme Y131F/R132L) [Escherichia coli]; 2754.3 s-1 for ethylamine (pH 8.5, 37°C, mutant enzyme Y131F/R132L/Q144H/T221A/S245P/Q404R) [Escherichia coli]; 3895.58 s-1 for L-cysteine (pH 8.5, 37°C, wild-type enzyme) [Escherichia coli]
Variants: Y131F/R132L (the affinity and kcat of the B6 mutant for ethylamine moderately increases, doubling the catalytic efficiency in L-theanine synthesis) [Escherichia coli]; Y131F/R132L/Q144H/T221A/S245P/Q404R (the specific activity of the gamma-glutamylcysteine synthetase mutant for L-theanine synthesis is higher than that of the wild-type enzyme in gamma-glutamylcysteine synthesis. The mutant is a highly efficient and specific L-theanine synthase) [Escherichia coli]
Cloning: expressed from plasmid pET28a in Escherichia coli strain BL21(DE3) [Escherichia coli]
Application: industry (gamma-glutamylcysteine synthetase is successfully switched to a specific L-theanine synthase by directed evolution. An ATP-regeneration system is introduced based on polyphosphate kinases catalyzing the transfer of phosphates from polyphosphate to ADP, thus lowering the level of ATP consumption and the cost of L-theanine synthesis. L-Theanine production by mutant Y131F/R132L/Q144H/T221A/S245P/Q404R reaches 30.4 g/l in 2 h, with a conversion rate of 87.1%, which has great potential for industrial applications) [Escherichia coli]
kcat/KM Value [1/(mM*s)]: 24.77 (pH 8.5, 37°C, mutant enzyme Y131F/R132L/Q144H/T221A/S245P/Q404R) [Escherichia coli]; 73.82 (pH 8.5, 37°C, mutant enzyme Y131F/R132L) [Escherichia coli]; 85.22 (pH 8.5, 37°C, wild-type enzyme) [Escherichia coli]; 171.23 (pH 8.5, 37°C, mutant enzyme Y131F/R132L) [Escherichia coli]; 1445.8 (pH 8.5, 37°C, mutant enzyme Y131F/R132L/Q144H/T221A/S245P/Q404R) [Escherichia coli]; 3667.31 (pH 8.5, 37°C, wild-type enzyme) [Escherichia coli]